An enzyme

## Reaction
  2 quinol + O2[side 2] + 8 H+[side 2] = 2 quinone + 2 H2O[side 2] + 8 H+[side 1]

## Reactions in KEGG
  2 Ubiquinol + Oxygen + 8 H+ <=> 2 Ubiquinone + 2 H2O + 8 H+ (R11335)
  2 Hydroquinone + Oxygen + 8 H+ <=> 2 Quinone + 2 H2O + 8 H+ (R13247)

## Substrates
  quinol; O2; H+

## Products
  quinone; H2O; H+

This enzyme is ubiquinol oxidase (H+-transporting).
EC 7.1.1.3
Class: Translocases > Catalysing the translocation of protons > Linked to oxidoreductase reactions
Systematic name: quinol:oxygen oxidoreductase (H+-transporting)
Also called: cyoABCD (gene names); cytochrome bo3 oxidase; cytochrome bb3 oxidase; cytochrome bo oxidase; Cyo oxidase; ubiquinol:O2 oxidoreductase (H+-transporting); ubiquinol:oxygen oxidoreductase (H+-transporting)

## Comment
  Contains a dinuclear centre comprising heme and copper. This terminal oxidase enzyme generates proton motive force by two mechanisms: (1) transmembrane charge separation resulting from utilizing protons and electrons originating from opposite sides of the membrane to generate water, and (2) active pumping of protons across the membrane. The bioenergetic efficiency (the number of charges driven across the membrane per electron used to reduce oxygen to water) of enzymes that have been characterized so far is 2. cf. EC 7.1.1.7, ubiquinol oxidase ubiquinol oxidase (electrogenic, proton-motive force generating).

## Orthologs
  cytochrome o ubiquinol oxidase subunit I (cyoB, K02298): E. coli cyoB
  cytochrome o ubiquinol oxidase subunit II (cyoA, K02297): E. coli cyoA

## History
  EC 7.1.1.3 created 2011 as EC 1.10.3.10, modified 2014, transferred 2018 to EC 7.1.1.3, modified 2023

## References
  Miyoshi-Akiyama T et al. Purification and properties of cytochrome bo-type ubiquinol oxidase from a marine bacterium Vibrio alginolyticus. Biochim Biophys Acta 1141:283-7 (1993) PMID:8443214
  de Gier JW et al. The terminal oxidases of Paracoccus denitrificans. Mol Microbiol 13:183-96 (1994) PMID:7984100
  Howitt CA and Vermaas WF. Quinol and cytochrome oxidases in the cyanobacterium Synechocystis sp. PCC 6803. Biochemistry 37:17944-51 (1998) PMID:9922162
  Abramson J et al. The structure of the ubiquinol oxidase from Escherichia coli and its ubiquinone binding site. Nat Struct Biol 7:910-7 (2000) PMID:11017202
  Morales G et al. Inactivation of the Pseudomonas putida cytochrome o ubiquinol oxidase leads to a significant change in the transcriptome and to increased expression of the CIO and cbb3-1 terminal oxidases. Environ Microbiol 8:1764-74 (2006) PMID:16958757
  Stenberg F et al. Assembly of the cytochrome bo3 complex. J Mol Biol 371:765-73 (2007) PMID:17583738
  Yap LL et al. The quinone-binding sites of the cytochrome bo3 ubiquinol oxidase from Escherichia coli. Biochim Biophys Acta 1797:1924-32 (2010) PMID:20416270
  Choi SK et al. Searching for the low affinity ubiquinone binding site in cytochrome bo3 from Escherichia coli. Biochim Biophys Acta Bioenerg 1858:366-370 (2017) PMID:28235459
  Choi SK et al. Location of the Substrate Binding Site of the Cytochrome bo3 Ubiquinol Oxidase from Escherichia coli. J Am Chem Soc 139:8346-8354 (2017) PMID:28538096
  Graf S et al. The proton pumping bo oxidase from Vitreoscilla. Sci Rep 9:4766 (2019) PMID:30886219
